RPS3A: innate immunity interactions
Curated in InnateDB. Organism: Homo sapiens.

RNF2 (RING1B) physically associates with RPS3A (physical association). anti bait coimmunoprecipitation, epithelial cell, prostate gland, PMID 24457600